Pathway figure: Key metabolites and metabolic pathway changes in HMJ and LAB fermented HMJ
Paper: Enhancing functional properties and analysis of sugar and metabolite composition of Hylocereus megalanthus juice through Bifidobacterium fermentation. Patthanan Sakda, et al. Food Chem X. 2025 Aug;30(NA). PMC12409454, F5

Caption: Overview of key metabolites and metabolic pathway changes in HMJ and LAB fermented HMJ. Substances marked in red are key differential metabolites and substances marked in black are intermediate metabolites of the metabolic pathway. (For interpretation of the references to color in this figure legend, the reader is referred to the web version of this article.)
